FSHR: innate immunity interactions
Curated in InnateDB. Organism: Homo sapiens.

AKT2 physically interacts with FSHR (physical interaction). anti tag coimmunoprecipitation, kidney cell line, PMID 15070827
APPL1 physically interacts with FSHR (physical interaction). anti bait coimmunoprecipitation, kidney cell line, PMID 15070827; two hybrid, PMID 15070827; two hybrid, PMID 15196694
FOXO1 physically interacts with FSHR (physical interaction). anti tag coimmunoprecipitation, kidney cell line, PMID 17030088
FSHR physically interacts with APPL2 (physical interaction). anti tag coimmunoprecipitation, kidney cell line, PMID 17030088